Caprolactam degradation in an organism that the file does not name
Subsystem of OptFlux repository model iCyn731, a genome-scale metabolic model of an organism that the file does not name. It holds 1 reaction and 1 gene.
The model file names no subsystems; reactions are grouped by the subsystem or pathway that their identifiers have in BiGG, VMH, KEGG or MetaCyc, so a group may be only a fragment of its pathway.

reaction | equation | compartment | EC | gene rule | PMID
rxn02663: epsilon-Caprolactone lactonohydrolase | H2O + 2-Oxepanone → H+ + 6-Hydroxyhexanoate | cytosol | 3.1.1.17 | Cyan7425_1813 | -